EC 2.4.1.213: glucosylglycerol-phosphate synthase

Other names: GG-phosphate synthase; GGPS; glucosyl-glycerol-phosphate synthase
Class: Transferases (EC 2.-.-.-) > Glycosyltransferases (EC 2.4.-.-) > Hexosyltransferases (EC 2.4.1.-)
Reaction catalysed:
- ADP-alpha-D-glucose + sn-glycerol 3-phosphate = 2-O-(alpha-D-glucopyranosyl)-sn-glycerol 3-phosphate + ADP + H(+)
Rhea reactions: ADP-alpha-D-glucose + sn-glycerol 3-phosphate = 2-O-(alpha-D-glucopyranosyl)-sn-glycerol 3-phosphate + ADP + H(+) (RHEA:12881)
Comments:
- Acts with EC 3.1.3.69 to form glucosylglycerol, an osmolyte that endows cyanobacteria with resistance to salt.
Pathways recorded on its proteins:
- Glycan metabolism; glucosylglycerol biosynthesis (3)

Swiss-Prot proteins (3 in 3 organisms):
- Picosynechococcus sp. (strain ATCC 27264 / PCC 7002 / PR-6) (Agmenellum quadruplicatum): ggpS (O65979)
- Pseudomonas anguilliseptica: ggpS (Q93JY3)
- Synechocystis sp. (strain ATCC 27184 / PCC 6803 / Kazusa): ggpS (P74258)
